ADP-L-glycero-beta-D-manno-heptose biosynthesis in Burkholderia vietnamiensis (strain G4 / LMG 22486) (Burkholderia cepacia (strain R1808))

Class: Nucleotide-sugar biosynthesis

Sub-pathway: ADP-L-glycero-beta-D-manno-heptose from D-glycero-beta-D-manno-heptose 7-phosphate
Step 4 of 4: ADP-L-glycero-D-manno-heptose-6-epimerase, gene hldD (Bcep1808_0974), UniProt A4JCI2, EC 5.1.3.20
  ADP-D-glycero-beta-D-manno-heptose = ADP-L-glycero-beta-D-manno-heptose [RHEA:17577]
  Cofactors: NADP(+)
  Evidence for the pathway: by sequence model
